MNXR192049: xylose isomerase

Reaction: alpha-D-glucose = keto-D-fructose
Mass and charge balanced.
Compounds:
- alpha-D-glucose (MNXM1105027; chebi:17925), C6H12O6, charge 0, SMILES OC[C@H]1O[C@H](O)[C@H](O)[C@@H](O)[C@@H]1O
- keto-D-fructose (MNXM1363863; chebi:48095), C6H12O6, charge 0, SMILES O=C(CO)[C@@H](O)[C@H](O)[C@H](O)CO
EC numbers: 5.3.1.5 (xylose isomerase)

The same reaction in each source database:
- SABIO-RK 1207: alpha-D-Glucose = D-Fructose
